Lymphocytic choriomeningitis
KEGG disease H01324
Category: Viral infectious disease

Lymphocytic choriomeningitis (LCM) is an infectious disease caused by Lymphocytic choriomeningitis virus (LCMV), an arenavirus in the Arenaviridae family of -ssRNA viruses, and transmitted by rodents. LCMV was the first isolated in 1933 in St. Louis, USA.

Pathogens:
* Lymphocytic choriomeningitis mammarenavirus

Parent group:
* Arenaviral hemorrhagic fever

Classification:
* Human diseases in ICD-11 classification > 01 Certain infectious or parasitic diseases > Viral infections of the central nervous system > 1C8F  Lymphocytic choriomeningitis
* Genome-based classification of infectious diseases > Viral infections > Infections caused by -ssRNA viruses

Cross-references:
* ICD-11: 1C8F
* MeSH: D008216

References:
* Zhou X et al. Role of lymphocytic choriomeningitis virus (LCMV) in understanding viral immunology: past, present and future. Viruses 4:2650-69 (2012) doi:10.3390/v4112650
